Hexadecenoyl-ACP (cpd15239) in ModelSEED biochemistry

formula C27H49N2O8PRS, charge -1, mass 593.0

Synonyms: Hexadecenoyl-ACP (n-C16:1ACP); cis-hexadec-9-enoyl-[acyl-carrier protein]; cis-hexadec-9-enoyl-[acyl-carrier protein] (n-C16:1)

BiGG hdeACP

Formed in:
- ATP + ACP + hexadecenoate <=> PPi + AMP + H+ + Hexadecenoyl-ACP (rxn08017, EC 6.2.1.20)
- NADH + H+ + trans-3-cis-9-palmitoleoyl-[acyl-carrier protein] <=> NAD + Hexadecenoyl-ACP (rxn08394, EC 1.3.1.9)
- NADPH + H+ + trans-3-cis-9-palmitoleoyl-[acyl-carrier protein] <=> NADP + Hexadecenoyl-ACP (rxn08395, EC 1.3.1.10)
- 3 NADPH + O2 + 2 H+ + Myristoyl-ACP + Malonyl-acyl-carrierprotein- <=> 3 H2O + 3 NADP + CO2 + ACP + Hexadecenoyl-ACP (rxn09430)
- Hexadecenoyl-ACP [outside] <=> Hexadecenoyl-ACP [inside] (rxn09759)
- 13 NADPH + 12 H+ + Acetoacetyl-ACP + 6 Malonyl-acyl-carrierprotein- <=> 7 H2O + 13 NADP + 6 CO2 + 6 ACP + Hexadecenoyl-ACP (rxn10103)
- NAD + Palmitoyl-ACP <=> NADH + H+ + Hexadecenoyl-ACP (rxn13838)
- 2 H+ + R-3-hydroxypalmitoyl-acyl-carrierprotein- <=> H2O + Hexadecenoyl-ACP (rxn13840)
- 4 NADPH + O2 + Oxidizedferredoxin + Palmitoyl-ACP <=> 2 H2O + 4 NADP + 2 H+ + Reducedferredoxin + Hexadecenoyl-ACP (rxn34706)
Consumed in:
- Malonyl-acyl-carrierprotein- + Hexadecenoyl-ACP <=> CO2 + ACP + 3-oxo-cis-vacc-11-enoyl-[acyl-carrier protein] (rxn08002, EC 2.3.1.41)
- H+ + Hexadecenoyl-ACP + 1-hexadec-9-enoyl-sn-glycerol 3-phosphate <=> ACP + 1,2-dihexadec-9-enoyl-sn-glycerol 3-phosphate (rxn08087, EC 2.3.1.51)
- 3 H+ + kdo2-lipid iva + Hexadecenoyl-ACP <=> ACP + KDO(2)-lipid IV(A) with palmitoleoyl (rxn08417)
- H2O + Hexadecenoyl-ACP <=> ACP + hexadecenoate (rxn08437, EC 3.1.2.14)
- 2 H+ + Glycerol-3-phosphate + Hexadecenoyl-ACP <=> ACP + 1-hexadec-9-enoyl-sn-glycerol 3-phosphate (rxn08550, EC 2.3.1.15)
- Glycerol-3-phosphate + 0.04 Myristoyl-ACP + Octadecenoyl-ACP + 0.14 Hexadecenoyl-ACP + 0.72 Palmitoyl-ACP + 0.1 Tetradecenoyl-ACP <=> 1,2-diacyl-sn-glycerol 3-phosphate + 2 ACP (rxn10109)
- Glycerol-3-phosphate + 0.25 Octadecenoyl-ACP + 0.38 Hexadecenoyl-ACP + 0.02 Octadecanoyl-ACP + 0.13 Palmitoyl-ACP + 0.13 Iso-C17:0 ACP + 0.07 Iso-C13:0 ACP + 0.12 Iso-C14:0 ACP + 0.33 iso-C15:0 ACP + 0.15 Iso-C16:0 ACP + 0.03 heptadecanoyl-ACP (n-C17:0ACP) + 0.25 heptadecenoyl ACP (C17:1ACP) + 0.02 pentadecanoyl-ACP (n-C15:0ACP) + 0.12 pentadecenoyl-ACP (C15:1ACP) <=> 1,2-diacyl-sn-glycerol 3-phosphate + 2 ACP (rxn13736)
- 0.5 Glycerol-3-phosphate + 0.13 Hexadecenoyl-ACP + 0.03 Octadecanoyl-ACP + 0.33 Palmitoyl-ACP + 0.51 trans-octadec-2-enoyl-[acyl-carrier protein] <=> 0.01 1,2-diacyl-sn-glycerol 3-phosphate + ACP (rxn13785)
- Glycerol-3-phosphate + 0.08 Hexadecenoyl-ACP + 0.04 Octadecanoyl-ACP + 0.06 Octadecynoyl-ACP + 1.38 Palmitoyl-ACP + 0.26 Myristoyl-ACPs + 0.06 cis-octadec-11-enoyl-[acyl-carrier protein] + 0.12 Octadecatetraenoyl-ACP (n-C18:4ACP) <=> 2 ACP + 0.02 Phosphatidate (S. typhimurium) (rxn30511)
- Hexadecenoyl-ACP + 1-octadec-9-enoyl-sn-glycerol 3-phosphate <=> ACP + 1-(9Z)-octadecenoyl,2-(9Z)-hexadecenoyl-sn-glycerol 3-phosphate (rxn34853)